Zaltidine hydrochloride (USAN)
KEGG drug D06355

## Properties
- Formula: C8H10N6S. 2HCl
- Exact mass: 294.0221
- Mol weight: 295.19

## Efficacy
- Anti-ulcerative, H2 receptor antagonist

## Targets
- HRH2

## Pathways of the targets
- Neuroactive ligand-receptor interaction (hsa04080)
- Gastric acid secretion (hsa04971)

## Interactions
- Drug interaction

## Class
- Gastrointestinal agent
- DG01975  Agents for peptic ulcer
- DG01481  Histamine receptor H2 antagonist

## Classification
- Drug groups > Gastrointestinal agent > DG01975  Agents for peptic ulcer > DG01481  Histamine receptor H2 antagonist
- Target-based classification of drugs > G Protein-coupled receptors > Rhodopsin family > Histamine > HRH2

## Cross-references
- CAS: 90274-23-0
- PubChem: 47208012
- LigandBox: D06355
